Network: Mutation-caused aberrant SPTBN2 to mGluR1-TRPC3 signaling pathway
KEGG network element N00960, Homo sapiens
Type: Variant

## Definition
SPTBN2* -| GRM1 -> GNAQ -> PLCB -> IP3 -> ITPR -> Ca2+

## Steps
Step 1: SPTBN2* inhibits GRM1.
Step 2: GRM1 activates GNAQ.
Step 3: GNAQ activates PLCB (PLCB1, PLCB2, PLCB3, PLCB4).
Step 4: PLCB leads to IP3 (D-myo-Inositol 1, 4, 5-trisphosphate).
Step 5: IP3 activates ITPR (ITPR1, ITPR2, ITPR3).
Step 6: ITPR leads to Ca2+ (Calcium cation).

## Variants
* 6712v1 (SPTBN2*)  SPTBN2 mutation

## Metabolites
* D-myo-Inositol 1,4,5-trisphosphate (C01245)
* Calcium cation (C00076)

## Genes
* SPTBN2; spectrin beta, non-erythrocytic 2 (GeneID 6712)
* GRM1; glutamate metabotropic receptor 1 (GeneID 2911)
* GNAQ; G protein subunit alpha q (GeneID 2776)
* PLCB1; phospholipase C beta 1 (GeneID 23236)
* PLCB2; phospholipase C beta 2 (GeneID 5330)
* PLCB3; phospholipase C beta 3 (GeneID 5331)
* PLCB4; phospholipase C beta 4 (GeneID 5332)
* ITPR1; inositol 1,4,5-trisphosphate receptor type 1 (GeneID 3708)
* ITPR2; inositol 1,4,5-trisphosphate receptor type 2 (GeneID 3709)
* ITPR3; inositol 1,4,5-trisphosphate receptor type 3 (GeneID 3710)

## Network maps
* Spinocerebellar ataxia (nt06462)
* Pathways of neurodegeneration (nt06466)

## Pathways
* Spinocerebellar ataxia (hsa05017)

## Diseases
* Spinocerebellar ataxia (SCA) (H00063)

## References
* Mark MD et al. Keeping Our Calcium in Balance to Maintain Our Balance. Biochem Biophys Res Commun 483:1040-1050 (2017) doi:10.1016/j.bbrc.2016.07.020
* Armbrust KR et al. Mutant beta-III spectrin causes mGluR1alpha mislocalization and functional deficits in a mouse model of spinocerebellar ataxia type 5. J Neurosci 34:9891-904 (2014) doi:10.1523/JNEUROSCI.0876-14.2014
* Ikeda Y et al. Spectrin mutations cause spinocerebellar ataxia type 5. Nat Genet 38:184-90 (2006) doi:10.1038/ng1728
* Hisatsune C et al. Ca(2+) signaling and spinocerebellar ataxia. Biochim Biophys Acta Mol Cell Res 1865:1733-1744 (2018) doi:10.1016/j.bbamcr.2018.05.009
